MNXR123517: cis,cis-delta7,19-3-oxo-C38:2-[acyl-carrier protein] reductase

Reaction: O-[S-(3R-hydroxy-7Z,19Z-octatriacontadienoylpantetheine)-4'-phosphoryl]-L-serine residue (MNXM11052) + NADP(+) (MNXM5) = O-[S-3-oxo-(7Z,19Z-octatriacontadienoylpantetheine)-4'-phosphoryl]-L-serine residue (MNXM11053) + H(+) (MNXM1) + NADPH (MNXM738702)
Mass and charge balanced.
Compounds:
- O-[S-(3R-hydroxy-7Z,19Z-octatriacontadienoylpantetheine)-4'-phosphoryl]-L-serine residue (MNXM11052; chebi:87883), C52H95N3O10PS*2, charge -1, SMILES [*]N[C@@H](COP(=O)([O-])OCC(C)(C)[C@@H](O)C(=O)NCCC(=O)NCCSC(=O)C[C@H](O)CCC/C=C\CCCCCCCCCC/C=C\CCCCCCCCCCCCCCCCCC)C([*])=O
- NADP(+) (MNXM5; chebi:58349), C21H25N7O17P3, charge -3, SMILES NC(=O)C1=CC=C[N+]([C@@H]2O[C@H](COP(=O)([O-])OP(=O)([O-])OC[C@H]3O[C@@H](N4C=NC5=C4N=CN=C5N)[C@H](OP(=O)([O-])[O-])[C@@H]3O)[C@@H](O)[C@H]2O)=C1
- O-[S-3-oxo-(7Z,19Z-octatriacontadienoylpantetheine)-4'-phosphoryl]-L-serine residue (MNXM11053; chebi:87882), C52H93N3O10PS*2, charge -1, SMILES [*]N[C@@H](COP(=O)([O-])OCC(C)(C)[C@@H](O)C(=O)NCCC(=O)NCCSC(=O)CC(=O)CCC/C=C\CCCCCCCCCC/C=C\CCCCCCCCCCCCCCCCCC)C([*])=O
- H(+) (MNXM1; mnx:PROTON), H, charge 1, SMILES [H+]
- NADPH (MNXM738702; chebi:57783), C21H26N7O17P3, charge -4, SMILES NC(=O)C1=CN([C@@H]2O[C@H](COP(=O)([O-])OP(=O)([O-])OC[C@H]3O[C@@H](N4C=NC5=C4N=CN=C5N)[C@H](OP(=O)([O-])[O-])[C@@H]3O)[C@@H](O)[C@H]2O)C=CC1
EC numbers: 1.1.1.100 (3-oxoacyl-[acyl-carrier-protein] reductase); 1.1.1.M9

The same reaction in each source database:
- MetaCyc RXN1G-262 (cis,cis-delta7,19-3-oxo-C38:2-[acyl-carrier protein] reductase): a cis,cis-delta7,19-3-hydroxyC38:2-[acp] + NADP+ <= a cis,cis-delta7,19-3-oxo-C38:2-[acp] + NADPH + H+
- ModelSEED rxn26601 (cis,cis-delta7,19-3-oxo-C38:2-[acyl-carrier protein] reductase; RXN1G-262.c): NADPH + H+ + a cis,cis-delta7,19-3-oxo-C38:2-[acp] = NADP + a cis,cis-delta7,19-3-hydroxyC38:2-[acp]
- ModelSEED rxn38597 (cis,cis-delta7,19-3-oxo-C38:2-[acyl-carrier protein] reductase; RXN1G-262.d): NADPH + H+ + a cis,cis-delta7,19-3-oxo-C38:2-[acp] = NADP + a cis,cis-delta7,19-3-hydroxyC38:2-[acp]
- ModelSEED rxn38598 (cis,cis-delta7,19-3-oxo-C38:2-[acyl-carrier protein] reductase; RXN1G-262.m): NADPH + H+ + a cis,cis-delta7,19-3-oxo-C38:2-[acp] = NADP + a cis,cis-delta7,19-3-hydroxyC38:2-[acp]
- ModelSEED rxn38599 (cis,cis-delta7,19-3-oxo-C38:2-[acyl-carrier protein] reductase; RXN1G-262.n): NADPH + H+ + a cis,cis-delta7,19-3-oxo-C38:2-[acp] = NADP + a cis,cis-delta7,19-3-hydroxyC38:2-[acp]
